Ortholog: islet amyloid polypeptide
KEGG ortholog K08039
Symbol: IAPP

Pathways
Neuroactive ligand-receptor interaction (map04080)
Hormone signaling (map04081)
Maturity onset diabetes of the young (map04950)

Functional classification
KEGG Orthology (KO) > Brite Hierarchies > Protein families: signaling and cellular processes > Cytokines and neuropeptides
Cytokines and neuropeptides > Neuropeptides > GPCR binding

Genes in model organisms
Homo sapiens (human): IAPP
Mus musculus (house mouse): Iapp
Rattus norvegicus (rat): Iapp
Danio rerio (zebrafish): iapp

References
Roberts AN et al. Molecular and functional characterization of amylin, a peptide associated with type 2 diabetes mellitus. Proc Natl Acad Sci U S A 86:9662-6 (1989) PMID:2690069
Kraemer RR et al. Amylin and selective glucoregulatory peptide alterations during prolonged exercise. Med Sci Sports Exerc 43:1451-6 (2011) doi:10.1249/MSS.0b013e3182114ab9
